PAQR5: pathway-derived functional interactions
Reactome functional interaction network. Organism: Homo sapiens.

- PAQR5 inhibits (-) [inhibition] HRAS.
- PAQR5 is functionally linked, without direction, to [same complex] GNAI1, GNAS, GNGT1.